Low-K+ kidney injury
Kir4.2 mediates proximal potassium effects on glutaminase activity and kidney injury. Andrew S. Terker, et al. Cell Rep. ;41(12):111840-111840. PMC9827473, F7

In WT animals, low K+ causes increased basolateral K+ efflux through Kir4.2, reducing intracellular K+ (K+i) and pHi. This increases glutamine uptake along the basolateral membrane and its catabolism through GLS, producing ammonia, which is secreted into the lumen via NHE3. Glutamate dehudrogenase (GLUD) catalyzes conversion to α-ketoglutarate (α-KG). Metabolic flux through this pathway is increased under low-K+ conditions, causing increased kidney hypertrophy, inflammation, injury, and fibrosis. Kir4.2 deletion prevents alterations in basolateral K+ flux under low-K+ conditions. Kir4.2−/− mice do not develop intracellular acidosis or increased glutamine catabolism and are protected from kidney hypertrophy and injury. While GLS knockout mice do develop an intracellular acidosis under low-K+ conditions, the absence of GLS prevents increased glutamine catabolism, affording renoprotection. Error bars indicate SEM.
